Organism: Homo sapiens
Source: CORUM
Cell line: HeLa cells
Purification: anti bait coimmunoprecipitation
Reference: PMID 11323433

Subunits (3):
- ORC3 (origin recognition complex subunit 3): Origin recognition complex subunit 3
- ORC2 (origin recognition complex subunit 2): Origin recognition complex subunit 2
- ORC4 (origin recognition complex subunit 4): Origin recognition complex subunit 4

Complex: ORC 2-4 complex (origin recognition 2-4 complex)
HsOrc2, HsOrc3, and HsOrc4 form a core upon which the ordered assembly of HsOrc5 and HsOrc1 takes place.
Functions: DNA replication origin binding; ATP binding; chromosome; pre-replicative complex assembly involved in nuclear cell cycle DNA replication
